Role of CD137 and CD137 ligand (CD137L) signaling pathway
CD137, an attractive candidate for the immunotherapy of lung cancer. Lingyun Ye, et al. Cancer Sci. 2020 May;111(5):1461-1467. PMC7226203, F1

Role of CD137 and CD137 ligand (CD137L) signaling pathway. The interaction of CD137 with CD137L on activated antigen presenting cells (APC) contributes to the survival and activation of T cells. The CD137L signaling pathway can influence the activation, proliferation, and differentiation of CD137L expressing cells

Automatic matches of the figure's words to Homo sapiens gene names (unchecked): TNFRSF9, APC
